Atxn10: innate immunity interactions
Curated in InnateDB. Organism: Mus musculus.

Eed interacts with Atxn10 (physical association). coimmunoprecipitation, stem cell, embryo, PMID 24457600; affinity chromatography technology, PMID 24457600